CRYBA1 (crystallin, beta A1)
Signalling relations curated in SPIKE. Organism: Homo sapiens.

Interacts with: CRYAB [PMID 17046756]